Organism: Mus musculus
Source: miRTarBase
Content: experimentally tested microRNA to target interactions; genes are those of the organism named

Weak evidence from HITS-CLIP聽, PMID 24038734 (1):
- Ankrd69 (ankyrin repeat domain 69)

microRNA: hsa-miR-8075
